Organism: multiple species (generic pathway)

Steps (the source gives no order; links and order are inferred where one step's product is used by another):

Step 1: State transition
Equation: bupropion -> m-chlorobenzoate
Followed by: step 2

Step 2: State transition
Equation: m-chlorobenzoate + glycine -> H2O + m-chlorohippurate

Step 3: State transition
Equation: bupropion + O2 + NADPH -> hydroxybupropion + H2O + NADP+
Enzyme or catalyst: Cytochrome P450 2B6
Where:
  Cytochrome P450 2B6: any of CYP2B6

Step 4: State transition
Equation: bupropion -> threohydrobupropion

Step 5: State transition
Equation: bupropion -> erythrohydrobupropion

Genes (1): CYP2B6

These steps make up the pathway: Bupropion_degradation
PANTHER Pathway P05729

Bupropion is a drug in the amino ketone class that was developed for use as an antidepressant. It is marketed as bupropion hydrochloride under the brand name Wellbutrin (GlaxoSmithKline). Its exact mechanism of action as an antidepressant is unknown. Bupropion has also been found to be useful in smoking cessation therapy, particularly in combination with nicotine replacement therapy and behavioral therapy. It is marketed for smoking cessation therapy as bupropion hydrochloride, sustained-release formulation, under the brand name Zyban (GlaxoSmithKline). It can block the reuptake of dopamine and norepinephrine in the brain and may be a brain nicotinic acetylcholine receptor antagonist, suggesting its use in smoking cessation therapy.######In humans given an oral dose of bupropion, radioimmunoassay indicated rapid absorption and appearance of the drug in plasma. Plasma levels fall as the drug is extensively metabolized in the liver. Approximately 80% of a dose of bupropion is excreted as metabolites in urine, with less than 1% excreted as unchanged bupropion. Bupropion is metabolized to basic and acidic metabolites in humans. Major basic metabolites include hydroxybupropion, and the amino alcohol isomers threohydrobupropion and erythrohydrobupropion. Two acidic metabolites, m-chlorobenzoic acid and m-chlorohippuric acid, have also been identified. Differences in bupropion metabolism between humans and animals have been described. Humans given an oral dose of 14C-bupropion excreted relatively more basic metabolites than rats, which excreted predominantly acidic metabolites. Human plasma contained relatively more hydroxybupropion than bupropion, while the opposite was true for rat plasma.######Hydroxybupropion is the main physiologically active metabolite in humans. The involvement of the cytochrome P450 isoform 2B6 in this hydroxylation reaction has been shown. The formation of threohydrobupropion and erythrohydrobupropion involves modification of the aminoketone bupropion to amino alcohols by ketone reduction. The concentration of erythrohydrobupropion in human plasma is low compared to that of the threohydrobupropion isomer. Glucuronide conjugates of threohydrobupropion and erythrohydrobupropion have been identified. In humans given an oral dose of 14C-bupropion, an average of 13% of the dose was excreted in urine as these glucuronides.######The formation of m-chlorobenzoic acid involves side chain cleavage, converting basic bupropion to an acidic metabolite. In humans given an oral dose of 14C-bupropion, only 0.3% of the dose was excreted in urine as m-chlorobenzoic acid. This metabolite is inactive. m-Chlorohippuric acid is the glycine conjugate of m-chlorobenzoic acid. In humans given an oral dose of 14C-bupropion, 22% of the dose was excreted in urine as m-chlorohippuric acid.;######PMID: 15081921, PMID: 10997944, PMID: 11454731, PMID: 6406469, PMID: 12911050, PMID: 9378846
Medline=17073575
Medline=16815319
Medline=17009913